Gene cluster studied by experiment.
Organism: Bacteroides thetaiotaomicron
Genome: AE015928.1 , 292568-340723
Loci: BT0262-BT0291
Evidence: microarray, qPCR
PMID: 18996345+22205877

Genes in order:

BT_0262, 1-636 (+): conserved hypothetical protein
BT_0263, 732-2144 (+): CAZyme, PL27
BT_0264, 2270-4018 (-): CAZyme, GH43_24
BT_0265, 4060-5541 (-): CAZyme, GH43_24
BT_0266, 5554-7014 (-): Galactose-binding-like protein
BT_0267, 7297-11409 (+): transcription factor, HTH_AraC,HTH_AraC,DBD-SUPERFAMILY + 0036286,DBD-SUPERFAMILY + 0035607
BT_0268, 11684-14617 (+): SusC homolog
BT_0269, 14651-16189 (+): SusD homolog
BT_0270, 16203-16997 (+): hypothetical protein
BT_0271, 17140-18015 (+): hypothetical protein
BT_0272, 18039-21209 (+): transporter, TC 1.B.14.6.1
BT_0273, 21234-22745 (+): SusD homolog
BT_0274, 22772-23494 (+): hypothetical protein
BT_0275, 23515-25200 (+): conserved hypothetical protein
BT_0276, 25241-27046 (+): Concanavalin A-like lectin/glucanase
BT_0277, 27060-29177 (+): Coagulation factor 5/8 type, C-terminal
BT_0278, 29189-30961 (+): Concanavalin A-like lectin/glucanase
BT_0279, 31108-31860 (+): hypothetical protein
BT_0280, 31974-33191 (+): transposase for insertion sequence element ISRM3
BT_0281, 33441-34082 (-): putative DNA-binding protein
BT_0282, 34384-35679 (+): putative helicase
BT_0283, 35695-35880 (+): hypothetical protein
BT_0284, 35926-37377 (+): putative peptidoglycan binding protein (LPXTG motif)
BT_0285, 37607-39025 (+): transporter, TC 1.A.30.2.9
BT_0286, 39009-39455 (+): Biopolymer transport protein ExbD/TolR
BT_0287, 39460-39885 (+): putative biopolymer transmembrane protein
BT_0288, 39860-41383 (+): conserved hypothetical protein
BT_0289, 41641-44331 (-): TonB-dependent receptor domain protein
BT_0290, 44649-46988 (+): CAZyme, GH35
BT_0291, 47191-48156 (+): integrase

This is arabinogalactan degradation locus of Bacteroides thetaiotaomicron (PUL0560).